Protein: Ranbp2 (RAN binding protein 2)
Species: Mus musculus
Database: PhosphoSitePlus regulatory sites
Protein type: Adaptor/scaffold; EC 5.2.1.8; EC 6.3.2.-; Ligase; Nuclear export; Nucleoporin; SUMO LIGASE; SUMO conjugating system; SUMO ligase
UniProt: Q9ERU9

Modified sites with a known effect (1):
- S3036 phosphorylation: RKIESFGsPKGSVSR | domain Pro_isomerase | function: enzymatic activity, inhibited | PMID 24403063
